MNXR186459: serine-type D-Ala-D-Ala carboxypeptidase

Reaction: D-alanine (MNXM1105731) + L-alanyl-gamma-D-glutamyl-L-lysyl-D-alanine (MNXM818768) = L-alanyl-gamma-D-glutamyl-L-lysyl-D-alanyl-D-alanine (MNXM157021) + H2O (WATER)
Mass and charge balanced.
Compounds:
- D-alanine (MNXM1105731; chebi:57416), C3H7NO2, charge 0, SMILES C[C@@H]([NH3+])C(=O)[O-]
- L-alanyl-gamma-D-glutamyl-L-lysyl-D-alanine (MNXM818768; metacycM:CPD-20750), C17H31N5O7, charge 0, SMILES C[C@H]([NH3+])C(=O)N[C@@H](CCC(=O)N[C@@H](CCCC[NH3+])C(=O)N[C@H](C)C(=O)[O-])C(=O)[O-]
- L-alanyl-gamma-D-glutamyl-L-lysyl-D-alanyl-D-alanine (MNXM157021; metacycM:CPD-15384), C20H36N6O8, charge 0, SMILES C[C@H]([NH3+])C(=O)N[C@@H](CCC(=O)N[C@@H](CCCC[NH3+])C(=O)N[C@H](C)C(=O)N[C@H](C)C(=O)[O-])C(=O)[O-]
- H2O (WATER; mnx:WATER), H2O, charge 0, SMILES [H]O[H]
EC numbers: 3.4.16.4 (serine-type D-Ala-D-Ala carboxypeptidase)

The same reaction in each source database:
- MetaCyc RXN-19253: L-alanyl-gamma-D-glutamyl-L-lysyl-D-alanyl-D-alanine + H2O <=> L-alanyl-gamma-D-glutamyl-L-lysyl-D-alanine + D-alanine
- ModelSEED rxn45713: H2O + L-Ala-g-D-Glu-L-Lys-D-Ala-D-Ala) = D-Alanine + L-Ala-gamma-D-glu-L-Lys-D-Ala
